Glutathione metabolism in Lactococcus lactis
Subsystem of Koduru2022 - Lactococcus lactis subsp. cremoris MG1363 (BioModels MODEL2210190011), a genome-scale metabolic model of Lactococcus lactis. It holds 3 reactions and 3 genes.

1. glutathione peroxidase (GTHP), EC 1.11.1.9
   2 Reduced_glutathione + Hydrogen_peroxide => Oxidized_glutathione + 2 H2O  (cytosol)
   Genes: COBRAProtein289 [LLMG_RS05525]

2. glutathione disulfide reductase (GTHRD), EC 1.8.1.7
   2 Reduced_glutathione + NADP+ <=> Oxidized_glutathione + H + Nicotinamide adenine dinucleotide phosphate reduced  (cytosol)
   Genes: COBRAProtein290 [LLMG_RS08560]

3. alanyl aminopeptidase (cys-gly) (AMPTASECG), EC 3.4.11.2
   Cys-Gly + H2O => L_Cysteine + Glycine  (cytosol)
   Genes: COBRAProtein576 [LLMG_RS02065]